BTEX Metabolism Metapathway Map (EAWAG-BBD)

[Graphics Index]

The BTEX chemicals (Benzene, Toluene, Ethylbenzene, and Xylenes) are volatile monoaromatic hydrocarbons which are commonly found together in crude petroleum and petroleum products such as gasoline. They are also produced on the scale of megatons per year as bulk chemicals for industrial use as solvents and starting materials for the manufacture of pesticides, plastics, and synthetic fibers (Harwood et al.,1997). They are considered one of the major causes of environmental pollution because of widespread occurrences of leakage from underground petroleum storage tanks and spills at petroleum production wells, refineries, pipelines, and distribution terminals (Fries et al., 1994). Some estimate that 35% of the 1.4 million gasoline storage tanks in the United States are leaking (Harwood et al., 1997).

Contamination of groundwater with the BTEX compounds is difficult to remedy because these compounds are relatively soluble in water and can diffuse rapidly once introduced into an aquifer. Techniques for in situ bioremediation of the BTEX compounds are used to eliminate or reduce contamination levels in an aquifer.

Bacterial metabolic pathways of BTEX and other aromatic compounds can be divided into two main categories: peripheral pathways and trunk pathways. Peripheral pathways transform a unique compound into a compound common to many metabolic pathways. For example, toluene is anaerobically metabolized to benzoyl-CoA by a system of peripheral pathway enzymes. In turn, benzoyl-CoA is metabolized by trunk pathway enzymes and used as a growth substrate. Many anaerobic aromatic peripheral pathways end in the production of benzoyl-CoA. These pathways are said to "funnel" into the benzoyl-CoA trunk pathway. One of the reasons for the inclusion of metapathway maps in the UM-BBD is their ability to illustrate this funnelling phenomena.

In this metapathway map, m-xylene is used as an example of aerobic and anaerobic degradation of the xylenes. The UM-BBD also includes the aerobic o-xylene pathway and p-xylene pathway.

Aerobic BTEX Metabolism

Anaerobic BTEX Metabolism

Aerobic Metabolism

All of the BTEX compounds have at least one aerobic pathway which includes degradation to a substituted catechol. Benzene is degraded to catechol. Toluene has many separate biodegradative pathways, some of which include 3-methylcatechol as an intermediate product. Many separate pathways also exist for ethylbenzene, which can be degraded to 3-ethylcatechol. The xylenes are all metabolized to mono-methylated catechols; e.g., m-xylene goes to 3-methylcatechol. In each of these four cases, the aromatic ring of the substituted catechol is later cleaved by a dioxygenase.

asterisk.gif (1k) The asterisk indicates the pathway is currently included in the UM-BBD. Click on it for more information on the pathway or pathways of a particular compound.

Anaerobic Metabolism

Anaerobic pathways of BTEX biodegradation are important because these compounds are frequently found under conditions where the use of oxygen quickly exceeds the supply. These conditions are often found in such places as the sediments of all natural bodies of water, groundwater, and sometimes soil (Heider et al., 1997).

Dechloromonas spp. JJ and RCB completely mineralize benzene, through benzoyl-CoA, under anaerobic conditions (Chakraborty & Coates, 2005). Benzene, toluene and ethylbenzene have a common biodegradation intermediate: benzoyl-CoA. This compound is the most common central intermediate of anaerobic aromatic metabolism (Heider et al., 1997). The aromatic ring of benzoyl-CoA is reduced and eventually transformed to acetyl-CoA.

Few organisms are capable of anaerobically metabolizing xylene. They include strains of denitrifying bacteria capable of using m-xylene as a growth substrate (Harwood et al., 1997). Dechloromonas RCB can anerobically degrade all three xylene isomers (Chakraborty et al., 2005). The pathway(s) of anaerobic xylene biodegradation are not well-known.

asterisk.gif (1k) The asterisk indicates the pathway is currently included in the UM-BBD. Click on it for more information on the pathway or pathways of a particular compound.

[Graphics Index]